A KEGG ortholog group

Diseases:
Severe congenital liver disease (H02730)

Functional classification:
KEGG Orthology (KO) > Brite Hierarchies > Protein families: genetic information processing > Messenger RNA biogenesis
Messenger RNA biogenesis > Eukaryotic type > mRNA degradation factors > 3'-5' decay > Other 3'-5' decay factors

This ortholog is focadhesin.
KEGG ortholog K27498
Symbol: FOCAD

Genes in model organisms:
Homo sapiens (human): FOCAD
Mus musculus (house mouse): Focad
Drosophila melanogaster (fruit fly): CG3520
Arabidopsis thaliana (thale cress): RST1
Rattus norvegicus (rat): Focad
Danio rerio (zebrafish): focad
Oryza sativa japonica (Japanese rice): 4325197

References:
Moreno Traspas R et al. Loss of FOCAD, operating via the SKI messenger RNA surveillance pathway, causes a pediatric syndrome with liver cirrhosis. Nat Genet 54:1214-1226 (2022) doi:10.1038/s41588-022-01120-0
